Glycine biosynthesis in Polaromonas sp. (strain JS666 / ATCC BAA-500)

Class: Amino-acid biosynthesis

Sub-pathway: glycine from L-serine
Step 1 of 1: Serine hydroxymethyltransferase, gene glyA (Bpro_2874), UniProt Q129K3, EC 2.1.2.1
  (6R)-5,10-methylene-5,6,7,8-tetrahydrofolate + glycine + H2O = (6S)-5,6,7,8-tetrahydrofolate + L-serine [RHEA:15481]
  Cofactors: pyridoxal 5'-phosphate
  Location: Cytoplasm
  Function: Catalyzes the reversible interconversion of serine and glycine with tetrahydrofolate (THF) serving as the one-carbon carrier. This reaction serves as the major source of one-carbon groups required for the biosynthesis of purines, thymidylate, methionine, and other important biomolecules. Also exhibits THF-independent aldolase activity toward beta-hydroxyamino acids, producing glycine and aldehydes, via a retro-aldol mechanism.
  Evidence for the pathway: by sequence model
